Phospholipid metabolism in Aster yellows witches'-broom phytoplasma (strain AYWB)

Class: Lipid metabolism

Member: Phosphate acyltransferase, gene plsX (AYWB_142), UniProt Q2NJY4, EC 2.3.1.274
  a fatty acyl-[ACP] + phosphate = an acyl phosphate + holo-[ACP] [RHEA:42292]
  Location: Cytoplasm
  Evidence for the pathway: by sequence model
Member: Glycerol-3-phosphate acyltransferase, gene plsY (AYWB_320), UniProt Q2NJF6, EC 2.3.1.275
  an acyl phosphate + sn-glycerol 3-phosphate = a 1-acyl-sn-glycero-3-phosphate + phosphate [RHEA:34075]
  Location: Cell membrane; Multi-pass membrane protein
  Evidence for the pathway: by sequence model
